L-alanine biosynthesis II
GO-CAM causal activity model. Organism: Saccharomyces cerevisiae S288C.

Activities:
1. L-alanine:2-oxoglutarate transaminase activity, enabled by ALT1 [automatically integrated combinatorial: GO_REF:0000123]
   pyruvate + L-glutamate(1-) => 2-oxoglutarate(2-) + L-alanine zwitterion [GO_REF:0000123]
   occurs in: mitochondrion [PMID 11502169]
   part of: L-alanine biosynthetic process [GO_REF:0000123]

Gene products: ALT1